Pcna: innate immunity interactions
Curated in InnateDB. Organism: Mus musculus.

Ppp1ca interacts with Pcna (physical association). coimmunoprecipitation, epithelial cell of lung, lung epithelium, PMID 17274640; anti bait coimmunoprecipitation, fetal lung epithelial cells (FLECs), PMID 17274640; antibody array, fetal lung epithelial cells (FLECs), PMID 17274640; affinity chromatography technology, PMID 17274640
Stat4 interacts with Pcna (transcriptional regulation; Pcna dna). chromatin immunoprecipitation array, CD4-positive helper T cell, PMID 19710469